Mr1 (MGI:MGI:1195463)
GO-CAM causal activity model. Organism: Mus musculus.

Annotated activities:
- Mr1 acts causally upstream of or within defense response to Gram-negative bacterium [PMID 21190736]
- Mr1 acts causally upstream of or within interleukin-17 production [PMID 21190736]
- Mr1 acts causally upstream of or within interleukin-1 beta production [PMID 21190736]
- Mr1 acts causally upstream of or within cytokine production involved in immune response [PMID 21190736]
Other statements:
- Mr1 (located in endoplasmic reticulum) [PMID 21190736]